Pathway figure: Identification of WRKY transcription factors involved in regulating the biosynthesis of the anti-cancer drug camptothecin in Ophiorrhiza pumila
Paper: Identification of WRKY transcription factors involved in regulating the biosynthesis of the anti-cancer drug camptothecin in Ophiorrhiza pumila. Can Wang, et al. Hortic Res. 2022;9:uhac099. PMC9250654, F5

Caption: Correlation analysis of OpWRKY genes with camptothecin biosynthetic pathway genes in O. pumila. Blue octagons and red circles represent camptothecin biosynthetic pathway genes and OpWRKY genes, respectively. Larger circles indicate higher expression levels of OpWRKY genes in roots compared with leaves. Edges are drawn when the linear correlation coefficient is >0.8 with p-value <0.05.
